Possible Homo sapiens genes, matched automatically to the figure's text: TRPV1, TRPM8, ORAI1, CD69, TNF

Caption: The related mechanisms of TRPV1, TRPM8, Orai1and KCa3.1 in the process of tumor immunity. TRPV1 can regulate tumor immunity by mediating the secretion of IL-6. TRPM8 increases the expression levels of CD25 and CD69, as well as the promotion of TNF secretion. Orai1 induces the release of sEV and activates PD-L1, and further regulates T cell immune function. KCa3.1 may inhibit IL-10-mediated tumor immune surveillance evasion, by attenuating their production via the ERK-CREB and JNK-c-Jun signaling pathways
Paper: Calcium channels as pharmacological targets for cancer therapy. Xiaozhen Liu, et al. Clin Exp Med. 2025 Mar 25;25(1). PMC11937194, F6
Pathway figure: Related mechanisms of TRPV1, TRPM8, Orai1and KCa3
